MYCBP
Organism: Homo sapiens
Identifier: Q99417
Protein name: c-Myc-binding protein

Regulation collected from pathway and interaction resources:
MIR22HG (Putative uncharacterized protein encoded by MIR22HG) inhibits MYCBP [SPIKE; PMID 20562918]
CTNNB1 (Catenin beta-1) induces transcription of MYCBP [TFactS; PMID 15979100]
LEF1 (Lymphoid enhancer-binding factor 1) induces transcription of MYCBP [ExTRI, NTNU.Curated, TFactS, TRRUST, DoRothEA confidence A; PMID 15979100]
hsa-miR-10b-5p targets the mRNA of MYCBP [ncRDeathDB; PMID 25330074]
hsa-miR-22-3p targets the mRNA of MYCBP [miRTarBase; PMID 20562918]
hsa-miR-889-3p targets the mRNA of MYCBP [miRTarBase; PMID 38570856]
Binding partners, no direction known: AKAP1 [HINT, HPRD, Lit-BM-17; PMID 11483602, 12223483, 12414807]; ARFGEF1 [HINT, IntAct; PMID 16866877, 33961781, 35271311]; ARFGEF2 [HINT, IntAct; PMID 16866877, 33961781, 35271311]; CFAP91 [HPRD, IntAct, Lit-BM-17; PMID 12223483]; CFL1 [HPRD, SPIKE; PMID 16169070, 16713569]; COPS6 [HPRD, SPIKE; PMID 16169070]; CPNE1 [HPRD, SPIKE; PMID 12522145, 16189514]; CPNE4 [HPRD, SPIKE; PMID 12522145, 16189514]; DISP3 [HPRD, SPIKE; PMID 16169070, 17145710]; GDF9 [HPRD, SPIKE; PMID 16169070]; MYCBPAP [HINT, HPRD, IntAct, Lit-BM-17, SPIKE; PMID 12151104, 12223483, 16189514]; PTN [HPRD, SPIKE; PMID 16169070, 16713569]; SSRP1 [HPRD, SPIKE; PMID 16169070]

Intercellular roles and location: intracellular